Regulon: BC2903 regulon
Organism: Bacillus halodurans C-125
Source: RegPrecise 3
Regulator type: Transcription factor
Size: 3 genes in 1 operons
Method: comparative genomics reconstruction; positions are relative to the first gene's start codon
Biological process: Multidrug resistance; Multidrug efflux
Regulator family: GntR/Others
Regulator locus tag: BH3492
Regulog: BC2903 - Bacillales

Regulated operons:
Operon BC2903-lp_2743-lp_2744
  Site: TATGGTTAGTTACATAAGTAATGAACCAAG at -39 (score 7.2)
  BC2903 (BH3492): Transcriptional regulator, GntR family
  lp_2743 (BH3493): ABC-type multidrug transport system, ATPase component
  lp_2744 (BH3494): ABC-type multidrug transport system, permease component
